RHEA:29839: L-idonate + NADP(+) = 2-dehydro-L-idonate + NADPH + H(+)

Left side:
- L-idonate: CHEBI:17796; formula C6H11O7, charge -1; SMILES O=C([O-])[C@H](O)[C@@H](O)[C@H](O)[C@@H](O)CO
- NADP(+) [NADP(3−)]: CHEBI:58349; formula C21H25N7O17P3, charge -3; SMILES NC(=O)c1ccc[n+]([C@@H]2O[C@H](COP(=O)([O-])OP(=O)([O-])OC[C@H]3O[C@@H](n4cnc5c(N)ncnc54)[C@H](OP(=O)([O-])[O-])[C@@H]3O)[C@@H](O)[C@H]2O)c1
Right side:
- 2-dehydro-L-idonate: CHEBI:36602; formula C6H9O7, charge -1; SMILES O=C([O-])C(=O)[C@@H](O)[C@H](O)[C@@H](O)CO
- NADPH [NADPH(4−)]: CHEBI:57783; formula C21H26N7O17P3, charge -4; SMILES NC(=O)C1=CN([C@@H]2O[C@H](COP(=O)([O-])OP(=O)([O-])OC[C@H]3O[C@@H](n4cnc5c(N)ncnc54)[C@H](OP(=O)([O-])[O-])[C@@H]3O)[C@@H](O)[C@H]2O)C=CC1
- H(+) [hydron]: CHEBI:15378; formula H, charge 1; SMILES [H+]
Reaction SMILES (left to right): O=C([O-])[C@H](O)[C@@H](O)[C@H](O)[C@@H](O)CO.NC(=O)C1=CC=C[N+]([C@@H]2O[C@H](COP(=O)([O-])OP(=O)([O-])OC[C@H]3O[C@@H](N4C=NC5=C4N=CN=C5N)[C@H](OP(=O)([O-])[O-])[C@@H]3O)[C@@H](O)[C@H]2O)=C1>>O=C([O-])C(=O)[C@@H](O)[C@H](O)[C@@H](O)CO.NC(=O)C1=CN([C@@H]2O[C@H](COP(=O)([O-])OP(=O)([O-])OC[C@H]3O[C@@H](N4C=NC5=C4N=CN=C5N)[C@H](OP(=O)([O-])[O-])[C@@H]3O)[C@@H](O)[C@H]2O)C=CC1.[H+]
Status: approved, chemically balanced.
Cross-references: EcoCyc RXN0-7021; MetaCyc RXN0-7021; KEGG R08880

Enzymes curated in Swiss-Prot (1 proteins, 1 organisms):
- Vitis vinifera (Grape): 2KGR, Glyoxylate/hydroxypyruvate/pyruvate reductase 2KGR (A5CAL1; physiological direction left-to-right; experimental; PMID:31488549)

Literature: PMID:9811658, PMID:31488549
